Organism: Aspergillus lentulus MYA-3566

Genes, in cluster order
- nitB (ALT_9667; GAQ12346.1): argininosuccinate synthetase-like nitrile synthase NitB
- nitC (ALT_9668; GAQ12347.1): nonribosomal peptide synthetase NitC

References: PMID 40099513

The cluster makes (+)-auranthine (FunBGCs FBGC00797).